Pathway figure: Alcohol and HIV-Derived Hepatocyte Apoptotic Bodies Induce Hepatic Stellate Cell Activation
Paper: Alcohol and HIV-Derived Hepatocyte Apoptotic Bodies Induce Hepatic Stellate Cell Activation. Moses New-Aaron, et al. Biology (Basel). 2022 Jul;11(7):1059. PMC9312505, F12
Automatic matches of the figure's words to Homo sapiens gene names (unchecked): GAS6, IL6, STAT3
Automatic matches of the figure's words to Mus musculus gene names (unchecked): Gas6, Il6, Stat3

Caption: HSC internalization of ABs generated from alcohol- and HIV-exposed hepatocytes induced ROS and IL6-mediated HSC activation. The mechanistic steps include: 1. Both the alcohol metabolite, acetaldehyde, and HIV trigger hepatocyte apoptosis. This leads to the generation of HIV and MDA-containing hepatocyte ABs which express PtylS. 2. HSC internalizes HIV and MDA-containing ABs through Axl, a PtylSRR, with the help of the two bridging molecules, Gas 6 and protein S. 3. The release of HIV proteins, HIV gag RNA and MDA into HSC by internalized ABs triggers intracellular ROS generation. This ROS mediates JNK activation, which leads to the phosphorylation of the ERK1/2 pathway. 4. Nuclear translocation of phosphorylated ERK1/2 induced the biosynthesis of profibrotic genes. 5. The delivery of HIV and MDA into HSC by internalized ABs induced IL-6 synthesis required to activate the JAK-STAT3 pathway. The activated STAT3 leads to the biosynthesis of profibrotic genes. 6. Activation of profibrotic genes in HSC promotes liver fibrosis development.
